Organism: Nitratidesulfovibrio vulgaris (strain ATCC 29579 / DSM 644 / CCUG 34227 / NCIMB 8303 / VKM B-1760 / Hildenborough) (Desulfovibrio vulgaris)

Sub-pathway: indole and pyruvate from L-tryptophan
Step 1 of 1: Tryptophanase, gene tnaA (DVU_2204), UniProt Q729Z3, EC 4.1.99.1
  L-tryptophan + H2O = indole + pyruvate + NH4(+) [RHEA:19553]
  Cofactors: pyridoxal 5'-phosphate
  Evidence for the pathway: by sequence model

Pathway: L-tryptophan degradation via pyruvate pathway (amino-acid degradation) in Nitratidesulfovibrio vulgaris (strain ATCC 29579 / DSM 644 / CCUG 34227 / NCIMB 8303 / VKM B-1760 / Hildenborough) (Desulfovibrio vulgaris).
